Reaction: adenosine 3',5'-bisphosphate + (22R,23R)-28-homobrassinolide 22-sulfate + H(+) = 3'-phosphoadenylyl sulfate + 28-Homobrassinolide
Mass and charge balanced.
Compounds:
- adenosine 3',5'-bisphosphate (MNXM1103458; chebi:58343), C10H11N5O10P2, charge -4, SMILES NC1=NC=NC2=C1N=CN2[C@@H]1O[C@H](COP(=O)([O-])[O-])[C@@H](OP(=O)([O-])[O-])[C@H]1O
- (22R,23R)-28-homobrassinolide 22-sulfate (MNXM13508; metacycM:CPD-11826), C29H49O9S, charge -1, SMILES CC[C@@H](C(C)C)[C@@H](O)[C@H](OS(=O)(=O)[O-])[C@@H](C)[C@H]1CC[C@H]2[C@@H]3COC(=O)[C@H]4C[C@H](O)[C@H](O)C[C@]4(C)[C@H]3CC[C@]12C
- H(+) (MNXM1; mnx:PROTON), H, charge 1, SMILES [H+]
- 3'-phosphoadenylyl sulfate (MNXM1104555; chebi:58339), C10H11N5O13P2S, charge -4, SMILES NC1=NC=NC2=C1N=CN2[C@@H]1O[C@H](COP(=O)([O-])OS(=O)(=O)[O-])[C@@H](OP(=O)([O-])[O-])[C@H]1O
- 28-Homobrassinolide (MNXM819799; chebi:180809), C29H50O6, charge 0, SMILES CC[C@@H](C(C)C)[C@@H](O)[C@H](O)[C@@H](C)[C@H]1CC[C@H]2[C@@H]3COC(=O)[C@H]4C[C@H](O)[C@H](O)C[C@]4(C)[C@H]3CC[C@]12C

The same reaction in each source database:
- MetaCyc: 3'-phosphoadenylyl-sulfate + 28-homobrassinolide => adenosine 3',5'-bisphosphate + (22R,23R)-28-homobrassinolide 22-sulfate + H+
- SABIO-RK: 3'-Phosphoadenylyl sulfate + (22R,23R)-28-Homobrassinolide = Adenosine 3',5'-bisphosphate + (22R,23R)-28-Homobrassinolide 22-sulfate
- ModelSEED: 3-phosphoadenylylsulfate + (22R,23R)-28-homobrassinolide = Adenosine 3-5-bisphosphate + H+ + (22R,23R)-28-homobrassinolide-22-sulfate

Names: RXN-10869.c
EC numbers: 2.8.2; 2.8.2.M2
Source identifiers: MetaCyc RXN-10869, SABIO-RK 15232, ModelSEED rxn21168
MetaNetX MNXR116551
